Six3 (MGI:MGI:102764)
GO-CAM causal activity model. Organism: Mus musculus.

Annotated activities:
- Six3 has DNA binding [PMID 12050133]
- Six3 has DNA-binding transcription factor activity, RNA polymerase II-specific [PMID 12569128]
- Six3 has DNA-binding transcription factor activity, RNA polymerase II-specific; input Sox2 [PMID 17066077]
- Six3 has DNA-binding transcription factor activity, RNA polymerase II-specific; input Pax6 [PMID 17066077]
- Six3 has RNA polymerase II cis-regulatory region sequence-specific DNA binding [GO_REF:0000008]
- Six3 acts causally upstream of or within negative regulation of Wnt signaling pathway [PMID 12569128]
- Six3 acts causally upstream of or within eye development [PMID 12050133]
- Six3 acts causally upstream of or within circadian behavior [PMID 21525287]
- Six3 acts causally upstream of or within diencephalon development (results in development of diencephalon) [PMID 18094027]
- Six3 acts causally upstream of or within positive regulation of transcription by RNA polymerase II (input Sox2) [PMID 17066077]
- Six3 acts causally upstream of or within forebrain anterior/posterior pattern specification [PMID 18094027]
- Six3 acts causally upstream of or within telencephalon development (results in development of telencephalon) [PMID 18094027]
- Six3 acts causally upstream of or within negative regulation of DNA-templated transcription [PMID 12050133]
- Six3 acts causally upstream of or within lens induction in camera-type eye [PMID 17066077]
- Six3 acts causally upstream of or within brain development [PMID 12569128]
- Six3 acts causally upstream of or within protein import into nucleus [PMID 16024294]
- Six3 acts causally upstream of or within positive regulation of transcription by RNA polymerase II (input Pax6) [PMID 17066077]
- Six3 acts causally upstream of or within camera-type eye development (results in development of lens vesicle) [PMID 12072567]
- Six3 has protein binding; input Eya1 [PMID 16024294]
- Six3 has protein binding; input Tle5 [PMID 12050133]
- Six3 has protein binding; input Tle4 [PMID 12050133]
- Six3 has sequence-specific DNA binding; input Atp1a1 [PMID 8814301]
Other statements:
- Six3 (located in nucleus (part of lens placode; part of surface ectodermal cell)) [PMID 16024294]
- Six3 (located in nucleus) [PMID 8814301]